josamycin + GTP = josamycin 2'-O-phosphate + GDP + H(+)
Rhea reaction RHEA:87467

Left side:
- josamycin [josamycin(1+)]: CHEBI:747782; formula C42H70NO15, charge 1
- GTP [GTP(4−)]: CHEBI:37565; formula C10H12N5O14P3, charge -4; SMILES Nc1nc2c(ncn2[C@@H]2O[C@H](COP(=O)([O-])OP(=O)([O-])OP(=O)([O-])[O-])[C@@H](O)[C@H]2O)c(=O)[nH]1
Right side:
- josamycin 2'-O-phosphate [josamycin 2'-O-phosphate(1-)]: CHEBI:747784; formula C42H69NO18P, charge -1
- GDP [GDP(3−)]: CHEBI:58189; formula C10H12N5O11P2, charge -3; SMILES Nc1nc2c(ncn2[C@@H]2O[C@H](COP(=O)([O-])OP(=O)([O-])[O-])[C@@H](O)[C@H]2O)c(=O)[nH]1
- H(+) [hydron]: CHEBI:15378; formula H, charge 1; SMILES [H+]
Status: approved, chemically balanced.

Enzymes curated in Swiss-Prot (2 proteins, 2 organisms):
- Bacillus subtilis (strain 168): mphK, Macrolide 2'-phosphotransferase XI protein MphK (P42242; curator inference; PMID:29317655)
- Escherichia coli O83:H1 (strain NRG 857C / AIEC): mphB, Macrolide 2'-phosphotransferase II protein MphB (A0A0H3EUF3; curator inference; PMID:29317655)

Literature: PMID:29317655
